Organisms with evidence: Aspergillus parasiticus
Source: MetaCyc
The source copy stores no step order; order and directions below are inferred from shared metabolites.

Reactions in order:
1. versicolorin B + NADP+ => versicolorin A + NADPH + H+ (EC 1.3.1.-)
   enzyme: versicolorin B dehydrogenase [Aspergillus parasiticus], encoded by verB (P875_00052996-1)
2. versicolorin A + a reduced unknown electron carrier + H+ => (4S,8R)-2,13,16,20-tetrahydroxy-7,9-dioxapentacyclo[10.8.0.0^3,10.0^4,8.0^4,19]icosa-1(12),2,5,10,13,16,19-heptaen-18-one + an oxidized unknown electron carrier
   no enzyme is linked to this step in the database
3. (4S,8R)-2,13,16,20-tetrahydroxy-7,9-dioxapentacyclo[10.8.0.0^3,10.0^4,8.0^4,19]icosa-1(12),2,5,10,13,16,19-heptaen-18-one + NADPH + H+ => (4S,8R,16R)-2,13,16,20-tetrahydroxy-7,9-dioxapentacyclo[10.8.0.0^3,10.0^4,8.01^4,19]icosa-1(12),2,5,10,13,19-hexaen-18-one + NADP+ (EC 1.3.1.-)
   enzyme: tetrahydroxy-7,9-dioxapentacycloicosaheptenone 16-reductase, gene not recorded
4. (4S,8R,16R)-2,13,16,20-tetrahydroxy-7,9-dioxapentacyclo[10.8.0.0^3,10.0^4,8.01^4,19]icosa-1(12),2,5,10,13,19-hexaen-18-one + an oxidized unknown electron carrier => 16-deoxyversicolorin A + H2O + a reduced unknown electron carrier
   no enzyme is linked to this step in the database
5. 16-deoxyversicolorin A + a reduced [NADPH-hemoprotein reductase] + oxygen => 16-deoxyversicolorin A epoxide + an oxidized [NADPH-hemoprotein reductase] + H2O (EC 1.14.14.-)
   enzyme: 16-deoxyversicolorin A monooxygenase, gene not recorded
6. 16-deoxyversicolorin A epoxide => (4S,8R)-2,19-dihydroxy-7,9-dioxapentacyclo[10.8.0.0^3,10.0^4,8.0^4,19]icosa-1,3(10),5,11,14,16-hexaene-13,18,20-trione
   enzyme: 16-deoxyversicolorin A epoxidase, gene not recorded
7. (4S,8R)-2,19-dihydroxy-7,9-dioxapentacyclo[10.8.0.0^3,10.0^4,8.0^4,19]icosa-1,3(10),5,11,14,16-hexaene-13,18,20-trione + oxygen + NADPH + H+ => (4S,8R)-2,20-dihydroxy-7,9,13-trioxapentacyclo[10.9.0.0^3,10.0^4,8.0^15,20]henicosa-1,3(10),5,11,15,17-hexaene-14,19,21-trione + H2O + NADP+
   enzyme: dihydroxy-7,9-dioxapentacycloicosahexaene-13,18,20-trione oxidase, gene not recorded
8. (4S,8R)-2,20-dihydroxy-7,9,13-trioxapentacyclo[10.9.0.0^3,10.0^4,8.0^15,20]henicosa-1,3(10),5,11,15,17-hexaene-14,19,21-trione => 6-demethylsterigmatocystin + CO2 (EC 4.1.1.-)
   no enzyme is linked to this step in the database
9. S-adenosyl-L-methionine + 6-demethylsterigmatocystin => H+ + S-adenosyl-L-homocysteine + sterigmatocystin (EC 2.1.1.109)
   enzyme: 6-demethylsterigmatocystin O-methyltransferase [Aspergillus parasiticus], encoded by dmtA (P875_00052999-2); inhibited by N-ethylmaleimide; located in cytosol

Genes (2): verB, dmtA

The pathway described above is: sterigmatocystin biosynthesis

Identifier: PWY-5956
Pathway class: Toxin Biosynthesis
Part of: superpathway of aflatoxin biosynthesis
Expected taxonomic range: Fungi
Key reactions: versicolorin B dehydrogenase
